Comparative Transcriptomics and Proteomics of Cancer Cell Lines Cultivated by Physiological and Commercial Media
Comparative Transcriptomics and Proteomics of Cancer Cell Lines Cultivated by Physiological and Commercial Media. Junyao Wang, et al. Biomolecules. 2022 Nov;12(11):1575. PMC9687725, F2

Inhibited pathway of breast cancer regulation by stathmin 1 of 231BR cell line cultivated by Plasmax compared to DMEM. Blue line denotes that the corresponding protein change cause an inhibition to the function in Plasmax. Orange line denotes that the corresponding protein change cause an activation to the function in Plasmax, and yellow line denotes the inconsistent changes of corresponding proteins and their downstream molecules. The inset table provides the p-values and fold-change numbers of transcriptomes that are involved in this pathway.

Text mining of the figure suggests these Homo sapiens genes: GIP, BOK, MMP9, GNG7, RRAS, GPR171, EGF
Text mining of the figure suggests these Mus musculus genes: Gip, Bok, Mmp9, Gng7, Rras, Gpr171, Egf
